Activin Receptor-Ligand Trap for the Treatment of Beta-thalassemia: A Serendipitous Discovery
PMC7643807

Possible Homo sapiens genes, matched automatically to the figure's text: 100187907, GDF3, GDF10, GDF11, GDF1, ACTB, SMAD2, SMAD3
